Plaat5 (MGI:MGI:1913977)
Organism: Mus musculus
Type: Gene Ontology causal activity model

Annotated activities:
- Plaat5 has acyltransferase activity, transferring groups other than amino-acyl groups [direct assay, sequence orthology: PMID 19000777]
- Plaat5 acts causally upstream of or within N-acylphosphatidylethanolamine metabolic process [direct assay, sequence orthology: PMID 19000777]